YJR012C (SGD:S000003773)
Organism: Saccharomyces cerevisiae S288C
Type: Gene Ontology causal activity model

Annotated activities:
- PEX39 has protein-macromolecule adaptor activity; occurs in cytosol; part of protein import into peroxisome matrix [PMID 40739340]
Other statements:
- PEX39 (located in peroxisome) [PMID 40739340]